Curated chemical-gene interactions, Comparative Toxicogenomics Database
Organism: Canis lupus familiaris

Effects on cell and tissue processes:
- the compound inhibits the reaction [Thromboxane A2 results in increased vasoconstriction], in Coronary Vessels, Arteries (PMID 7954537)

Compound: Torsemide (MeSH D000077786)
